Possible Homo sapiens genes, matched automatically to the figure's text: STING1, NFKB1, IRF3, IFNA1, TNF, IL6, CGAS, MTG1, CHUK, IKBKB, IKBKG, IKBKE, TBK1, ATP8A2

Caption: cGAS-STING signal pathway activated by cytoplasmic DNA. Free cytoplasmic DNA derived from self and foreign sources are specifically recognized by cyclic guanosine monophosphate-adenosine monophosphate synthase (cGAS). Then, activated cGAS induces the synthesis of cyclic guanosine monophosphate-adenosine monophosphate (cGAMP) with intracytoplasmic ATP and GTP as raw materials. As the secondary messenger, cGAMP or cyclic dinucleotides (CDNs) binds to endoplasmic-reticulum (ER) adapter protein STING (stimulating interferon gene), which causes a conformational change of STING and induces itself activation. Subsequently, activated STING migrates from ER to the Golgi apparatus. During this process, STNG could recruit and activate TBK1 kinase and IKK kinase, and in turn, activate the downstream IRF3 and NF-κB signal cascades, thus inducing the expression of type I interferon (type I IFN) and inflammatory factors to strengthen immune responses.
Paper: The cGAS-STING Pathway: A Promising Immunotherapy Target. Liang Ou, et al. Front Immunol. 2021;12:795048. PMC8695770, F1
Pathway figure: CGAS-STING Pathway: A Promising Immunotherapy Target
